Pathway figure: Representation of various NPN-synthesized feed proteins in the nitrogen cycle network
Paper: Industrial Microbial Technologies for Feed Protein Production from Non-Protein Nitrogen. Yuxin Ye, et al. Microorganisms. 2025 Apr;13(4). PMC12029832, F2

Caption: The representation of various NPN-synthesized feed proteins in the nitrogen cycle network. Ammonia in the nitrogen cycle pathway originates from the reduction and conversion of nitrate and nitrite, atmospheric dinitrogen capture, and urea decomposition. Protein synthesis requires ammonia to undergo a series of biochemical reactions, including converting ammonia to glutamine and α-ketoglutarate, and α-ketoglutarate to glutamate, which acts as an amino acid residue for protein synthesis. The color/thin line represents the nitrogen cycle network, and the black/thick line illustrates the conversion of NPN into feed protein. NR, nitrate reductase; NiR, nitrite reductase; GS, glutamine synthetase; GOGAT, glutamate synthetase; UC, urea carboxylase
